Target: RIPPLY3
Organism: Homo sapiens
Identifier: P57055
Protein name: Protein ripply3

Regulation collected from pathway and interaction resources:
- Binding partners, no direction known: MCRS1 [HINT, HuRI, IntAct; PMID 35914814, 32296183]; TIFA [HINT, HuRI, IntAct; PMID 33961781, 32296183]

Intercellular roles and location: intracellular